A compound

## Properties
  Formula: C26H38O7
  Exact mass: 462.2618
  Mol weight: 462.57

## Reactions
  Acetyl-CoA + this compound <=> CoA + Taxuyunnanin C (R07252, EC 2.3.1.163)

Name of this compound: 10-Desacetyltaxuyunnanin C
KEGG compound C15538

## Cross-references
  PubChem: 17396530
  KNApSAcK: C00042033
  NIKKAJI: J872.835F
